MNXR197775: amine N-methyltransferase

Reaction: S-adenosyl-L-homocysteine (MNXM1102167) + 2 H(+) (MNXM1) + N-methylserotonin (MNXM739020) = (S)-S-adenosyl-L-methionine (MNXM1363766) + serotonin (MNXM357)
Mass and charge balanced.
Compounds:
- S-adenosyl-L-homocysteine (MNXM1102167; chebi:57856), C14H20N6O5S, charge 0, SMILES NC1=NC=NC2=C1N=CN2[C@@H]1O[C@H](CSCC[C@H]([NH3+])C(=O)[O-])[C@@H](O)[C@H]1O
- H(+) (MNXM1; mnx:PROTON), H, charge 1, SMILES [H+]
- N-methylserotonin (MNXM739020; chebi:48294), C11H14N2O, charge 0, SMILES CNCCC1=CNC2=C1C=C(O)C=C2
- (S)-S-adenosyl-L-methionine (MNXM1363766; chebi:142094), C15H23N6O5S, charge 1, SMILES C[S@@+](CC[C@H]([NH3+])C(=O)[O-])C[C@H]1O[C@@H](N2C=NC3=C2N=CN=C3N)[C@H](O)[C@@H]1O
- serotonin (MNXM357; chebi:350546), C10H13N2O, charge 1, SMILES [NH3+]CCC1=CNC2=C1C=C(O)C=C2
EC numbers: 2.1.1.49 (amine N-methyltransferase)

The same reaction in each source database:
- SABIO-RK 2770: S-Adenosyl-L-methionine + Serotonin = S-Adenosyl-L-homocysteine + N-Methylserotonin
